Regulon: HrcA regulon
Organism: Dorea longicatena DSM 13814
Source: RegPrecise 3
Regulator type: Transcription factor
Regulation mode: repressor
Size: 13 genes in 8 operons
Method: comparative genomics reconstruction; positions are relative to the first gene's start codon
Biological process: Heat shock response
Effector: Heat shock
Regulator family: HrcA
Regulator locus tag: DORLON_01874
Regulog: HrcA - Clostridia-3

Regulated operons:
- clpB. Site: TTAGCACTCGGGGGTTGACAGTGCTAA at -84 (score 6.5). Genes: clpB (DORLON_02511): ATP-dependent Clp protease ATP-binding subunit ClpB.
- hsp20. Site: TTAGCACTCACCTCTAGACAGTGCTAA at -184 (score 7.3). Genes: hsp20 (DORLON_02510): Heat shock protein Hsp20.
- hsp20-dnaJ2. Site: TTAGCACTCACCTATTGACAGTGCTAA at -207 (score 7.3). Genes: hsp20 (DORLON_02781): Heat shock protein Hsp20; dnaJ2 (DORLON_02780): Chaperone protein DnaJ.
- hsp20-hsp20. Site: TTAGCACTCACTATTGACGAGTGCTAA at -163 (score 7.4). Genes: hsp20 (DORLON_00596): Heat shock protein Hsp20; hsp20 (DORLON_00595): Heat shock protein Hsp20.
- groEL. Site: TCAGCACTCTCTTTTGTTGAGTGCTAA at -383 (score 7). Genes: groEL (DORLON_01663): Heat shock protein 60 family chaperone GroEL.
- groES. Site: TCAGCACTCTCTTTTGTTGAGTGCTAA at -59 (score 7). Genes: groES (DORLON_01664): Heat shock protein 60 family co-chaperone GroES.
- htpG. Site: TTAGCACTCTTTTTAAAAGAGTGCTAA at -171 (score 7.4). Genes: htpG (DORLON_02814): Heat shock chaperone protein 90.
- hrcA-grpE-dnaK-dnaJ. Site: TTAGCACTCAGATAAAAAGAGTGCTAA at -74 (score 7.2). Genes: hrcA (DORLON_01874): heat-inducible transcription repressor HrcA; grpE (DORLON_01873): Heat shock protein GrpE; dnaK (DORLON_01872): Chaperone protein DnaK; dnaJ (DORLON_01871): Chaperone protein DnaJ.
